ATR (ataxia telangiectasia and Rad3 related) (part 1 of 2)
Signalling relations curated in SPIKE. Organism: Homo sapiens.

Member of: ATR monomer [nucleoplasm] (family); ATR-ATRIP (complex); PIKKs (family)
Upstream: TOPBP1 activates (+) ATR by physical interaction [Lee 2007, PMID 18066086] [Mordes 2008, PMID 18769153] [Lucena 2005, PMID 16285702]
Upstream: RBBP8 activates (+) ATR by physical interaction [Sartori 2007, PMID 17965729]
Upstream: BCL6 inhibits (-) ATR by transcription regulation [Ranuncolo 2007, PMID 17558410]
Upstream: TIMELESS activates (+) the regulation of CHEK1 by ATR by physical interaction, acting on ATR [Kondratov 2007, PMID 17644383]
Upstream: MSH2 activates (+) ATR by physical interaction [Pabla 2011, PMID 21285353]
Upstream: PPM1D inhibits (-) ATR by dephosphorylation [Yamaguchi 2007, PMID 17939684]
Upstream: MSH2 activates (+) the regulation of CHEK1 by ATR by physical interaction, acting on ATR [Wang 2003, PMID 14657349]
Upstream: DCLRE1B activates (+) the regulation of CHEK1 by ATR, acting on ATR [Anders 2009, PMID 19411856]
Upstream: CLK2 activates (+) ATR by physical interaction [Rendtlew Danielsen 2009, PMID 19097996]
Upstream: EEF1E1 activates (+) ATR by transcription regulation [Lee 2007, PMID 18066086]
Downstream: ATR activates (+) XPA by phosphorylation [Cimprich 2008, PMID 18594563] [Shell 2009, PMID 19586908]
Downstream: ATR activates (+) E2F1/DP1*. Upon DNA damage, E2F is stabilized by ATM phosphorylation.PMID: 15838517PMID: 1514094214-3-3 tau mediates E2F1 stabilization. 14-3-3 tau interacts with ATM-phosphorylated E2F1 during DNA damage and inhibits E2F1 ubiquitination.14-3-3 tau is also required for expression and induction of E2F1 apoptotic targets, such as p73, Apaf-1, and caspases, during DNA damage.PMID: 15494392 Generated from Curie catalysis re622_c_s378 and reaction () [Calzone 2008, PMID 18319725] [Wang 2004, PMID 15494392] [Dimova 2005, PMID 15838517]
Downstream: ATR activates (+) FANCI by phosphorylation [Ishiai 2008, PMID 18931676]
Downstream: ATR activates (+) TDP1 by phosphorylation [Stokes 2007, PMID 18077418] [Chiang 2010, PMID 20009512]
Downstream: ATR activates (+) E2F1 by phosphorylation [Guo 2010, PMID 20413589]
Downstream: ATR activates (+) RFWD3 by phosphorylation [Mu 2007, PMID 17478428] [Liu 2011, PMID 21558276]
Downstream: ATR inhibits (-) PLK1 by indirect [Deming 2002, PMID 12147700]
Downstream: ATR inhibits (-) IKBKG by physical interaction. Both ATM and ATR bind NEMO through their FAT domain and compete to interact with the same domain of NEMO, however only ATM phosphorylates
NEMO on S85. Thus activated ATR represses ATM-dependent NF-kB activation. [Sabatel 2011, PMID 21872579]
Downstream: ATR activates (+) SMARCAL1 by phosphorylation [Liu 2011, PMID 21558276]
Downstream: ATR activates (+) DCLRE1A by phosphorylation [Zhang 2004, PMID 15456891]
Downstream: ATR regulates (effect not stated) PCDH7 by phosphorylation [Olsen 2010, PMID 20068231]
Downstream: ATR regulates (effect not stated) MCM6 by phosphorylation [Olsen 2010, PMID 20068231]
Downstream: ATR regulates (effect not stated) BRD8 by phosphorylation [Olsen 2010, PMID 20068231]
Downstream: ATR regulates (effect not stated) DCK by phosphorylation [Olsen 2010, PMID 20068231]
Downstream: ATR regulates (effect not stated) DHX8 by phosphorylation [Olsen 2010, PMID 20068231]
Downstream: ATR regulates (effect not stated) DMD by phosphorylation [Olsen 2010, PMID 20068231]
Downstream: ATR regulates (effect not stated) DSP by phosphorylation [Olsen 2010, PMID 20068231]
Downstream: ATR regulates (effect not stated) RAVER1 by phosphorylation [Olsen 2010, PMID 20068231]
Downstream: ATR regulates (effect not stated) SPAG5 by phosphorylation [Olsen 2010, PMID 20068231]
Downstream: ATR inhibits (-) UPF1 by phosphorylation [M?ller 2007, PMID 18158334]
Downstream: ATR activates (+) SMARCC2 by phosphorylation [Peng 2009, PMID 19525936]
Downstream: ATR regulates (effect not stated) SFPQ by phosphorylation. QIN [Mu 2007, PMID 17478428]
Downstream: ATR regulates (effect not stated) SMARCA4 by phosphorylation. QIN [Mu 2007, PMID 17478428]
Downstream: ATR regulates (effect not stated) NFIC by phosphorylation. QIN [Mu 2007, PMID 17478428]
Downstream: ATR regulates (effect not stated) NUMA1 by phosphorylation. Stokes et al (Comb Lab) [Stokes 2007, PMID 18077418]
Downstream: ATR regulates (effect not stated) PLOD2 by phosphorylation. QIN [Mu 2007, PMID 17478428]
Downstream: ATR regulates (effect not stated) POLR2A by phosphorylation. QIN [Mu 2007, PMID 17478428]
Downstream: ATR regulates (effect not stated) MED1 by phosphorylation. QIN [Mu 2007, PMID 17478428]
Downstream: ATR regulates (effect not stated) PRKDC by phosphorylation. Stokes et al (Comb Lab) [Stokes 2007, PMID 18077418] [Yajima 2006, PMID 16908529]
Downstream: ATR regulates (effect not stated) RAD21 by phosphorylation. QIN [Mu 2007, PMID 17478428]
Downstream: ATR regulates (effect not stated) NFIA by phosphorylation. Stokes et al (Comb Lab) [Stokes 2007, PMID 18077418]
Downstream: ATR regulates (effect not stated) MRE11 by phosphorylation. Stokes et al (Comb Lab) [Stokes 2007, PMID 18077418]
Downstream: ATR regulates (effect not stated) MSH2 by phosphorylation. QIN [Mu 2007, PMID 17478428]
Downstream: ATR regulates (effect not stated) HSP90AB1 by phosphorylation. QIN [Mu 2007, PMID 17478428]
Downstream: ATR regulates (effect not stated) LCN1 by phosphorylation. QIN [Mu 2007, PMID 17478428]
Downstream: ATR regulates (effect not stated) HSP90AA1 by phosphorylation. QIN [Mu 2007, PMID 17478428]
Downstream: ATR regulates (effect not stated) MCM7 by phosphorylation. QIN [Mu 2007, PMID 17478428]
Downstream: ATR regulates (effect not stated) MKI67 by phosphorylation. QIN [Mu 2007, PMID 17478428]
Downstream: ATR regulates (effect not stated) LMNA by phosphorylation. Stokes et al (Comb Lab) [Stokes 2007, PMID 18077418]
Downstream: ATR regulates (effect not stated) MCM3 by phosphorylation. QIN [Mu 2007, PMID 17478428]
Downstream: ATR regulates (effect not stated) HSPA5 by phosphorylation. QIN [Mu 2007, PMID 17478428]
Downstream: ATR regulates (effect not stated) HSPA6 by phosphorylation. QIN [Mu 2007, PMID 17478428]
Downstream: ATR regulates (effect not stated) HSPA8 by phosphorylation. QIN [Mu 2007, PMID 17478428]
Downstream: ATR regulates (effect not stated) HSPA9 by phosphorylation. QIN [Mu 2007, PMID 17478428]
Downstream: ATR regulates (effect not stated) HNRNPK by phosphorylation. QIN [Mu 2007, PMID 17478428]
Downstream: ATR regulates (effect not stated) HNRNPU by phosphorylation. QIN [Mu 2007, PMID 17478428]
Downstream: ATR regulates (effect not stated) HSPA1A by phosphorylation. QIN [Mu 2007, PMID 17478428]
Downstream: ATR regulates (effect not stated) HSPA1L by phosphorylation. QIN [Mu 2007, PMID 17478428]
Downstream: ATR regulates (effect not stated) HDAC2 by phosphorylation. QIN [Mu 2007, PMID 17478428]
Downstream: ATR regulates (effect not stated) HNRNPD by phosphorylation. QIN [Mu 2007, PMID 17478428]
Downstream: ATR regulates (effect not stated) HDAC1 by phosphorylation. QIN [Mu 2007, PMID 17478428]
Downstream: ATR regulates (effect not stated) MSH6 by phosphorylation. QIN [Mu 2007, PMID 17478428]
Downstream: ATR regulates (effect not stated) HCFC1 by phosphorylation. QIN [Mu 2007, PMID 17478428]
Downstream: ATR regulates (effect not stated) CTNND1 by phosphorylation. QIN [Mu 2007, PMID 17478428]
Downstream: ATR regulates (effect not stated) EWSR1 by phosphorylation. QIN [Mu 2007, PMID 17478428]
Downstream: ATR regulates (effect not stated) BRCA1 by phosphorylation. QIN [Mu 2007, PMID 17478428]
Downstream: ATR regulates (effect not stated) CHD4 by phosphorylation. QIN [Mu 2007, PMID 17478428]
Downstream: ATR regulates (effect not stated) ATF1 by phosphorylation. QIN [Mu 2007, PMID 17478428]
Downstream: ATR regulates (effect not stated) ATM by phosphorylation. QIN [Mu 2007, PMID 17478428]
Downstream: ATR regulates (effect not stated) ACTL6A by phosphorylation. QIN [Mu 2007, PMID 17478428]
Downstream: ATR regulates (effect not stated) CCAR1 by phosphorylation. QIN [Mu 2007, PMID 17478428]
Downstream: ATR regulates (effect not stated) CAND1 by phosphorylation. QIN [Mu 2007, PMID 17478428]
Downstream: ATR regulates (effect not stated) PBRM1 by phosphorylation. Stokes et al (Comb Lab) [Stokes 2007, PMID 18077418]
Downstream: ATR regulates (effect not stated) ZCCHC8 by phosphorylation. QIN [Mu 2007, PMID 17478428]
Downstream: ATR regulates (effect not stated) RIF1 by phosphorylation. Stokes et al (Comb Lab) [Silverman 2004, PMID 15342490] [Stokes 2007, PMID 18077418]
Downstream: ATR regulates (effect not stated) RFWD3 by phosphorylation. QIN [Mu 2007, PMID 17478428]
Downstream: ATR regulates (effect not stated) PAF1 by phosphorylation. QIN [Mu 2007, PMID 17478428]
Downstream: ATR regulates (effect not stated) TAOK3 by phosphorylation. QIN [Mu 2007, PMID 17478428]
Downstream: ATR regulates (effect not stated) MED4 by phosphorylation. QIN [Mu 2007, PMID 17478428]
Downstream: ATR regulates (effect not stated) PRPF6 by phosphorylation. QIN [Mu 2007, PMID 17478428]
Downstream: ATR regulates (effect not stated) SSBP3 by phosphorylation. QIN [Mu 2007, PMID 17478428]
Downstream: ATR regulates (effect not stated) SF3B1 by phosphorylation. QIN [Mu 2007, PMID 17478428]
Downstream: ATR regulates (effect not stated) MTREX by phosphorylation. QIN [Mu 2007, PMID 17478428]
Downstream: ATR regulates (effect not stated) SRRM2 by phosphorylation. Stokes et al (Comb Lab) [Stokes 2007, PMID 18077418]
Downstream: ATR regulates (effect not stated) SSBP2 by phosphorylation. QIN [Mu 2007, PMID 17478428]
Downstream: ATR regulates (effect not stated) PDS5B by phosphorylation. QIN [Mu 2007, PMID 17478428]
Downstream: ATR regulates (effect not stated) KDM1A by phosphorylation. QIN [Mu 2007, PMID 17478428]
Downstream: ATR regulates (effect not stated) PDS5A by phosphorylation. QIN [Mu 2007, PMID 17478428]
Downstream: ATR regulates (effect not stated) WAPL by phosphorylation. QIN [Mu 2007, PMID 17478428]
Downstream: ATR regulates (effect not stated) PAXIP1 by phosphorylation. QIN [Mu 2007, PMID 17478428]
Downstream: ATR regulates (effect not stated) SF3B2 by phosphorylation. QIN [Mu 2007, PMID 17478428]
Downstream: ATR regulates (effect not stated) AHCYL1 by phosphorylation. QIN [Mu 2007, PMID 17478428]
Downstream: ATR regulates (effect not stated) STAG2 by phosphorylation. QIN [Mu 2007, PMID 17478428]
Downstream: ATR regulates (effect not stated) SMC2 by phosphorylation. QIN [Mu 2007, PMID 17478428]
Downstream: ATR regulates (effect not stated) SEC31A by phosphorylation. QIN [Mu 2007, PMID 17478428]
Downstream: ATR regulates (effect not stated) BAZ2A by phosphorylation. QIN [Mu 2007, PMID 17478428]
Downstream: ATR regulates (effect not stated) HMG20B by phosphorylation. QIN [Mu 2007, PMID 17478428]
Downstream: ATR regulates (effect not stated) DDX17 by phosphorylation. Stokes et al (Comb Lab) [Stokes 2007, PMID 18077418]
Downstream: ATR regulates (effect not stated) AKAP8 by phosphorylation. QIN [Mu 2007, PMID 17478428]
Downstream: ATR regulates (effect not stated) STAG1 by phosphorylation. QIN [Mu 2007, PMID 17478428]
Downstream: ATR regulates (effect not stated) DDX46 by phosphorylation. QIN [Mu 2007, PMID 17478428]
Downstream: ATR regulates (effect not stated) CKAP5 by phosphorylation. QIN [Mu 2007, PMID 17478428]
Downstream: ATR regulates (effect not stated) SMC4 by phosphorylation. QIN [Mu 2007, PMID 17478428]
Downstream: ATR regulates (effect not stated) USP15 by phosphorylation. QIN [Mu 2007, PMID 17478428]
Downstream: ATR regulates (effect not stated) RAD50 by phosphorylation. Stokes et al (Comb Lab) [Stokes 2007, PMID 18077418]
Downstream: ATR regulates (effect not stated) HUWE1 by phosphorylation. Stokes et al (Comb Lab) [Stokes 2007, PMID 18077418]
Downstream: ATR regulates (effect not stated) TRIM28 by phosphorylation. Stokes et al (Comb Lab) [Stokes 2007, PMID 18077418]
Downstream: ATR regulates (effect not stated) MED26 by phosphorylation. QIN [Mu 2007, PMID 17478428]
Downstream: ATR regulates (effect not stated) MDC1 by phosphorylation. Stokes et al (Comb Lab) [Stokes 2007, PMID 18077418]
Downstream: ATR regulates (effect not stated) MATR3 by phosphorylation. QIN [Mu 2007, PMID 17478428]
Downstream: ATR regulates (effect not stated) MED17 by phosphorylation. QIN [Mu 2007, PMID 17478428]
Downstream: ATR regulates (effect not stated) EFTUD2 by phosphorylation. QIN [Mu 2007, PMID 17478428]
Downstream: ATR regulates (effect not stated) MED14 by phosphorylation. QIN [Mu 2007, PMID 17478428]
Downstream: ATR regulates (effect not stated) MTA2 by phosphorylation. QIN [Mu 2007, PMID 17478428]
Downstream: ATR regulates (effect not stated) SCAF11 by phosphorylation. Stokes et al (Comb Lab) [Stokes 2007, PMID 18077418]
Downstream: ATR regulates (effect not stated) SMC3 by phosphorylation. QIN [Mu 2007, PMID 17478428]
Downstream: ATR regulates (effect not stated) SPAG9 by phosphorylation. QIN [Mu 2007, PMID 17478428]
Downstream: ATR regulates (effect not stated) PLOD3 by phosphorylation. QIN [Mu 2007, PMID 17478428]
Downstream: ATR regulates (effect not stated) LDB1 by phosphorylation. QIN [Mu 2007, PMID 17478428]
Downstream: ATR regulates (effect not stated) FUBP1 by phosphorylation. QIN [Mu 2007, PMID 17478428]
Downstream: ATR regulates (effect not stated) BAG6 by phosphorylation. QIN [Mu 2007, PMID 17478428]
Downstream: ATR regulates (effect not stated) VCP by phosphorylation. Stokes et al (Comb Lab) [Stokes 2007, PMID 18077418]
Downstream: ATR regulates (effect not stated) SMC1A by phosphorylation. Stokes et al (Comb Lab) [Stokes 2007, PMID 18077418]
Downstream: ATR regulates (effect not stated) NCOA3 by phosphorylation. QIN [Mu 2007, PMID 17478428]
Downstream: ATR regulates (effect not stated) TOP2A by phosphorylation. QIN [Mu 2007, PMID 17478428]
Downstream: ATR regulates (effect not stated) TCP1 by phosphorylation. QIN [Mu 2007, PMID 17478428]
Downstream: ATR regulates (effect not stated) TPR by phosphorylation. QIN [Mu 2007, PMID 17478428]
Downstream: ATR regulates (effect not stated) TP53BP1 by phosphorylation. Stokes et al (Comb Lab) [Stokes 2007, PMID 18077418]
Downstream: ATR regulates (effect not stated) ARID1A by phosphorylation. QIN [Mu 2007, PMID 17478428]
Downstream: ATR regulates (effect not stated) STAT1 by phosphorylation. QIN [Mu 2007, PMID 17478428]
Downstream: ATR regulates (effect not stated) ABLIM1 by phosphorylation. Stokes et al (Comb Lab) [Stokes 2007, PMID 18077418]
Downstream: ATR regulates (effect not stated) AASDHPPT by phosphorylation. Stokes et al (Comb Lab) [Stokes 2007, PMID 18077418]
Downstream: ATR regulates (effect not stated) AHDC1 by phosphorylation. Stokes et al (Comb Lab) [Stokes 2007, PMID 18077418]
Downstream: ATR regulates (effect not stated) ACIN1 by phosphorylation. Stokes et al (Comb Lab) [Stokes 2007, PMID 18077418]
Downstream: ATR regulates (effect not stated) AKAP1 by phosphorylation. Stokes et al (Comb Lab) [Stokes 2007, PMID 18077418]
Downstream: ATR regulates (effect not stated) TRIM40 by phosphorylation. QIN [Mu 2007, PMID 17478428]
Downstream: ATR regulates (effect not stated) ARID2 by phosphorylation. QIN [Mu 2007, PMID 17478428]
Downstream: ATR regulates (effect not stated) SSBP4 by phosphorylation. QIN [Mu 2007, PMID 17478428]
Downstream: ATR regulates (effect not stated) NCAPH2 by phosphorylation. Stokes et al (Comb Lab) [Stokes 2007, PMID 18077418]
Downstream: ATR regulates (effect not stated) DDX51 by phosphorylation. QIN [Mu 2007, PMID 17478428]
Downstream: ATR regulates (effect not stated) WNK1 by phosphorylation. QIN [Mu 2007, PMID 17478428]
Downstream: ATR regulates (effect not stated) ISL2 by phosphorylation. QIN [Mu 2007, PMID 17478428]
Downstream: ATR regulates (effect not stated) CCAR2 by phosphorylation. Stokes et al (Comb Lab) [Stokes 2007, PMID 18077418]
Downstream: ATR regulates (effect not stated) USP28 by phosphorylation. QIN [Mu 2007, PMID 17478428]
Downstream: ATR regulates (effect not stated) ZFP91 by phosphorylation. QIN [Mu 2007, PMID 17478428]
Downstream: ATR regulates (effect not stated) CDC73 by phosphorylation. QIN [Mu 2007, PMID 17478428]
Downstream: ATR regulates (effect not stated) ZBTB2 by phosphorylation. QIN [Mu 2007, PMID 17478428]
Downstream: ATR regulates (effect not stated) GATAD2B by phosphorylation. QIN [Mu 2007, PMID 17478428]
Downstream: ATR regulates (effect not stated) RAD18 by phosphorylation. QIN [Mu 2007, PMID 17478428]
Downstream: ATR regulates (effect not stated) RNF20 by phosphorylation. QIN [Mu 2007, PMID 17478428]
Downstream: ATR regulates (effect not stated) OBI1 by phosphorylation. Stokes et al (Comb Lab) [Stokes 2007, PMID 18077418]
Downstream: ATR regulates (effect not stated) CHAF1B by phosphorylation. Stokes et al (Comb Lab) [Stokes 2007, PMID 18077418]
Downstream: ATR regulates (effect not stated) CDKN2AIP by phosphorylation. Stokes et al (Comb Lab) [Stokes 2007, PMID 18077418]
Downstream: ATR regulates (effect not stated) CREBBP by phosphorylation. Stokes et al (Comb Lab) [Stokes 2007, PMID 18077418]
Downstream: ATR regulates (effect not stated) SLF2 by phosphorylation. Stokes et al (Comb Lab) [Stokes 2007, PMID 18077418]
Downstream: ATR regulates (effect not stated) LBHD1 by phosphorylation. Stokes et al (Comb Lab) [Stokes 2007, PMID 18077418]
Downstream: ATR regulates (effect not stated) TIGAR by phosphorylation. Stokes et al (Comb Lab) [Stokes 2007, PMID 18077418]
Downstream: ATR regulates (effect not stated) CBX3 by phosphorylation. Stokes et al (Comb Lab) [Stokes 2007, PMID 18077418]
Downstream: ATR regulates (effect not stated) CCDC86 by phosphorylation. Stokes et al (Comb Lab) [Stokes 2007, PMID 18077418]
Downstream: ATR regulates (effect not stated) CD44 by phosphorylation. Stokes et al (Comb Lab) [Stokes 2007, PMID 18077418]
Downstream: ATR regulates (effect not stated) ARID1B by phosphorylation. Stokes et al (Comb Lab) [Stokes 2007, PMID 18077418]
Downstream: ATR regulates (effect not stated) ATE1 by phosphorylation. Stokes et al (Comb Lab) [Stokes 2007, PMID 18077418]
Downstream: ATR regulates (effect not stated) AMPD2 by phosphorylation. Stokes et al (Comb Lab) [Stokes 2007, PMID 18077418]
Downstream: ATR activates (+) ATM by phosphorylation [Stiff 2006, PMID 17124492]
Downstream: ATR regulates (effect not stated) ARHGAP18 by phosphorylation. Stokes et al (Comb Lab) [Stokes 2007, PMID 18077418]
Downstream: ATR regulates (effect not stated) AKAP2 by phosphorylation. Stokes et al (Comb Lab) [Stokes 2007, PMID 18077418]
Downstream: ATR regulates (effect not stated) LSM14A by phosphorylation. Stokes et al (Comb Lab) [Stokes 2007, PMID 18077418]
Downstream: ATR regulates (effect not stated) EHMT2 by phosphorylation. Stokes et al (Comb Lab) [Stokes 2007, PMID 18077418]
Downstream: ATR regulates (effect not stated) BAZ1A by phosphorylation. Stokes et al (Comb Lab) [Stokes 2007, PMID 18077418]
Downstream: ATR regulates (effect not stated) ATP6V1C1 by phosphorylation. Stokes et al (Comb Lab) [Stokes 2007, PMID 18077418]